Relations of Homo sapiens MIR4713 in Comparative Toxicogenomics Database, through Pathway Commons

MIR4713 is affected by decabromodiphenyl ether [PMID 34166751].